MNXR155098: CDP abequose synthase

Reaction: CDP-4-dehydro-3-6-dideoxy-D-glucose (MNXM148139) + NADPH (MNXM738702) = NADP(+) (MNXM5) + CDP-abequose (MNXM736337)
Not balanced or not checked.
Compounds:
- CDP-4-dehydro-3-6-dideoxy-D-glucose (MNXM148139; biggM:cdp4dh36ddglc)
- NADPH (MNXM738702; chebi:57783), C21H26N7O17P3, charge -4, SMILES NC(=O)C1=CN([C@@H]2O[C@H](COP(=O)([O-])OP(=O)([O-])OC[C@H]3O[C@@H](N4C=NC5=C4N=CN=C5N)[C@H](OP(=O)([O-])[O-])[C@@H]3O)[C@@H](O)[C@H]2O)C=CC1
- NADP(+) (MNXM5; chebi:58349), C21H25N7O17P3, charge -3, SMILES NC(=O)C1=CC=C[N+]([C@@H]2O[C@H](COP(=O)([O-])OP(=O)([O-])OC[C@H]3O[C@@H](N4C=NC5=C4N=CN=C5N)[C@H](OP(=O)([O-])[O-])[C@@H]3O)[C@@H](O)[C@H]2O)=C1
- CDP-abequose (MNXM736337; biggM:cdpabeq)

The same reaction in each source database:
- BiGG CDPABEQS2 (CDP abequose synthase): Nicotinamide adenine dinucleotide phosphate + CDP-abequose = H+ + Nicotinamide adenine dinucleotide phosphate - reduced + CDP-4-dehydro-3-6-dideoxy-D-glucose
